Reaction: H2O + Clofibroyl-CoA <-> Coenzyme A + Clofibrate (SABIO-RK)

Mus musculus: palmitoyl-CoA hydrolase (EC 3.1.2.2), Acot1 (O55137). Source: The peroxisome proliferator-induced cytosolic type I acyl-CoA thioesterase (CTE-I) is a serine-histidine-aspartic acid alpha /beta hydrolase (PMID 11694534).
  H2O + Clofibroyl-CoA => Clofibrate + Coenzyme A; tissue liver; specific enz. activity 6.667e-08 mol s^-1 g^-1, concentration(Clofibroyl-CoA) 0.01 M